Manganese lipoxygenase (Manganese lipoxygenase, Q8X151), Gaeumannomyces avenae
============================================================

Lipid metabolism enzyme curated in SwissLipids (SLP:000001656). Curated reactions: 3.

1. 1 (9Z,12Z)-octadecadienoate + 1 O2 => 1 (13R)-hydroperoxy-(9Z,11E)-octadecadienoate (RHEA:51241)
2. 1 (9Z,12Z)-octadecadienoate + 1 O2 => 1 (11S)-hydroperoxy-(9Z,12Z)-octadecadienoate (RHEA:18994)
3. 1 (11S)-hydroperoxy-(9Z,12Z)-octadecadienoate => 1 (13R)-hydroperoxy-(9Z,11E)-octadecadienoate (RHEA:51305)